Caption: Several key factors/signaling pathways in CSCs that are targets of phytochemicals. Notch signaling pathway activation results in cleavage of Notch by γ-secretase into Notch intracellular domain (NICD) that translocates to nucleus, a process that is known to be inhibited by multiple phytochemicals. Receptor tyrosine kinases (RTKs), such as PDGFR, IGFR, EGFR etc., activate PI3K–Akt–mTOR signaling pathway, and this pathway is also known to be regulated by phytochemicals at different steps. Binding of wnt ligand to its receptor Frizzled activates Dishevelled (DSH) leading to attenuation of GSK-3β-mediated repression of β-catenin. β-Catenin also translocates to nucleus resulting in induction of downstream signaling molecules, and this pathway is modulated by phytochemicals as well. Inhibition of these multiple signaling pathways represents a mechanism by which phytochemicals influence the phenotype of CSCs
Paper: Novel strategies targeting cancer stem cells through phytochemicals and their analogs. Prasad Dandawate, et al. Drug Deliv Transl Res. ;3(2):165-182. PMC3783342, Fig. 3
Pathway figure: Several key factors/signaling pathways in CSCs that are targets of phytochemicals
